MNXR203724: reaction in the MetaNetX namespace

Reaction: N(alpha)-acetyl-L-alanine + L-alanine = N(alpha)-acetyl-L-alanyl-L-alanine + H2O
Mass and charge balanced.
Compounds:
- N(alpha)-acetyl-L-alanine (MNXM1102171; chebi:133520), C5H8NO3, charge -1, SMILES CC(=O)N[C@@H](C)C(=O)[O-]
- L-alanine (MNXM1105732; chebi:57972), C3H7NO2, charge 0, SMILES C[C@H]([NH3+])C(=O)[O-]
- N(alpha)-acetyl-L-alanyl-L-alanine (MNXM1412596; chebi:233105), C8H13N2O4, charge -1, SMILES CC(=O)N[C@@H](C)C(=O)N[C@@H](C)C(=O)[O-]
- H2O (WATER; mnx:WATER), H2O, charge 0, SMILES [H]O[H]

The same reaction in each source database:
- Rhea 83507: N(alpha)-acetyl-L-alanyl-L-alanine + H2O = N(alpha)-acetyl-L-alanine + L-alanine
